W-molybdopterin cofactor (cpd40291) in ModelSEED biochemistry

formula C10H10N5O8PS2W, charge -2; SMILES Nc1nc2c(c(=O)[nH]1)N[C@H]1C3=C([S][W](=[O])(=[O])[S]3)[C@@H](COP(=O)([O-])[O-])O[C@H]1N2; InChIKey QWWPNXJTPPIHQR-JSUDGWJLSA-J

Synonyms: WO2(OH)Dtpp-mP; WO2-Mo-MPT; WO2-molybdopterin cofactor; Wo (dioxyo); tungsten cofactor (dioxyo); {[(5aR,8R,9aR)-2-amino-4-oxo-6,7-di(sulfanyl-kappaS)-1,5,5a,8,9a,10-hexahydro-4H-pyrano[3,2-g]pteridin-8-yl]methyl dihydrogenato(2-) phosphate}(dioxo)tungstate; {[(5aR,8R,9aR)-2-amino-4-oxo-6,7-di(sulfanyl-kappaS)-3,5,5a,8,9a,10-hexahydro-4H-pyrano[3,2-g]pteridin-8-yl]methyl dihydrogenato(4-) phosphate}(dioxo)wolframate(2-)

MetaCyc CPD-22999; ChEBI 71305

Formed in:
- H+ + tungstate + Adenylated molybdopterin => H2O + AMP + W-molybdopterin cofactor (rxn50372)
Consumed in:
- H+ + Molybdopterin + W-molybdopterin cofactor => H2O + bis(tungstenpterin) cofactor (rxn57300)